Relations of Homo sapiens ALDH1B1 in HumanCyc, through Pathway Commons
These relations were computed from reaction records, so a cited paper may support only one of the underlying steps.

ALDH1B1 catalyses a step that follows the step catalysed by AANAT [PMID 10722724, 13084583]; ABHD5; ACAA1 [PMID 3597357, 4062874, 10453733, 10502673, 11047755]; ACOT1 [PMID 16940157]; ACOT2 [PMID 16940157]; ACOT4 [PMID 16940157]; ACOT7; ACOT8; ACOT9; ADH1B [PMID 7779080, 12726989, 15499379]; AGPAT1 [PMID 838734]; AGPAT2; AGPAT3; AGPAT4; AGPAT5; ALAS1 [PMID 2095458]; ALAS2 [PMID 2095458]; ALKBH1; ALKBH3; ALKBH4; ALKBH5; ALKBH7; AWAT1; AWAT2; BAAT.
ALDH1B1 catalyses a step that follows the step catalysed by CAT [PMID 10666617, 12872997]; CERS1 [PMID 9872981]; CERS2 [PMID 18165233, 20110363]; CERS3 [PMID 22038835]; CERS4 [PMID 12912983]; CERS5 [PMID 16100120]; CERS6 [PMID 15823095, 25295788]; CHAT; CLYBL [PMID 24334609]; COASY [PMID 11923312]; CPT1A [PMID 29425493]; CPT1B [PMID 9344464]; CPT1C; CPT2 [PMID 1528846]; CRAT [PMID 12526798]; CROT [PMID 4452359, 6137188, 7567999, 7834997, 8962082, 10486279 and 1 more]; CYP2E1 [PMID 7779080, 8627510, 18845238]; CYP2G1P; DGAT1; DGAT2; DLAT [PMID 2198287]; ELOVL1 [PMID 23689133]; ELOVL2 [PMID 12371743]; ELOVL4 [PMID 18329855]; ELOVL5 [PMID 10970790].
ALDH1B1 catalyses a step that follows the step catalysed by ELOVL6 [PMID 11567032]; ELOVL7 [PMID 21959040]; FAR1 [PMID 15220348]; FAR2; FASN [PMID 5487878, 6338006, 6379302, 7567999, 8155713, 9538213 and 1 more]; GCAT; GLYAT; GLYATL1; GLYATL2; GNPAT [PMID 9536089]; GNPNAT1; GPAM; GPAT2; GPAT3; GPAT4; HGSNAT; HIBCH [PMID 13457352]; HMGCR [PMID 10698924]; HMGCS1 [PMID 7913309]; HMGCS2 [PMID 7893153]; KAT2A [PMID 29211711]; LCLAT1; LPCAT1; LPCAT2; LPCAT3.
ALDH1B1 catalyses a step that follows the step catalysed by LPCAT4; LRAT; MBOAT1; MBOAT2; MBOAT7; MOGAT1; MOGAT2; MOGAT3; NAA20 [PMID 18570629]; NAA25 [PMID 18570629]; NAGS [PMID 7126172]; NAT1; NAT2; NAT8; NMT1; NMT2; SOAT1 [PMID 9020103, 9857049]; SOAT2 [PMID 9756920]; SPTLC1 [PMID 9363775]; SPTLC2 [PMID 9363775]; SPTLC3 [PMID 9363775]; SPTSSA [PMID 9363775].
ALDH1B1 catalyses a step that precedes the step catalysed by AANAT [PMID 10722724, 13084583]; ACAA1 [PMID 3597357, 4062874, 10453733, 10502673, 11047755]; ACACA [PMID 20952656]; ACACB [PMID 20952656]; ACAT1 [PMID 17371050]; ACAT2 [PMID 15733928]; ACOT12; CHAT; CLYBL [PMID 24334609]; CRAT [PMID 12526798]; DLAT [PMID 2198287]; GCAT; GNPNAT1; HGSNAT; HMGCS1 [PMID 7913309]; HMGCS2 [PMID 7893153]; LPCAT1; LPCAT2; LRAT; NAA20 [PMID 18570629]; NAA25 [PMID 18570629]; NAGS [PMID 7126172]; NAT1; NAT2; NAT8.
ALDH1B1 catalyses a step that precedes the step catalysed by SLC33A1.